Kinetic measurements of one enzymatic reaction
Delphinium grandiflorum: cyanidin 3-O-glucoside 7-O-glucosyltransferase (acyl-glucose) (EC 2.4.1.300), AA7GT (E3W9M3). Source: A novel glucosylation reaction on anthocyanins catalyzed by acyl-glucose-dependent glucosyltransferase in the petals of carnation and delphinium (PMID 20971893).
  forward direction; tissue petal; recombinant; pH 6, 30 °C; concentration(unknown compound) 0.00484 to 0.0061 mg/ml, concentration(1-O-4-Hydroxybenzoyl-beta-D-glucose) 2e-05 to 0.0005 M, kcat/Km(1-O-4-Hydroxybenzoyl-beta-D-glucose) 53 M^-1 s^-1, kcat 0.0191 ± 0.0004 s^-1, Km(1-O-4-Hydroxybenzoyl-beta-D-glucose) 0.0003575 ± 1.84e-05 M

Reaction: H2O + 1-O-4-Hydroxybenzoyl-beta-D-glucose <-> Glucose + 4-Hydroxybenzoate (SABIO-RK)
MetaNetX Reaction: MNXR172261